A biosynthetic gene cluster
Organism: Actinoallomurus  sp. ID145808 (NCBI taxon 1872127)
Biosynthetic class: NRPS, Type I; PKS, Type I
Locus: OM782301.1. Evidence linking the locus to the compound: Correlation of genomic and metabolomic data [PMID 35754877, doi:10.1039/D2RA02094G]
Annotation: completeness complete, quality high, entry retired (Missing compound name).

The predicted BGC had sequence similarity with the following proteins: AFI57002.1, AGU42411.1, PPS81433.1, CBZ42146.1, AWC08660.1, ABP55218.1, BBD71108.1, ALA09365.1, AWC08660.1, BAD08367.1, AFI57003.1, ARM20277.1, ALV82356.1, CBZ42146.1, WP_168444816.1, CBZ42147.1, AJV88382.1, BAQ25518.1, NKZ08311.1, AEA30276.1, CAJ14051.1, AWR88389.1, AJW76707.1, AJW76706.1, ADI58623.1, WP_016638464.1, AJI44174.1, WP_016638473.1, AGZ15463.1, AWW87431.1

References: PMID 35754877, doi:10.1039/D2RA02094G

This cluster makes  (MIBiG BGC0002979).

